Riboflavin biosynthesis in Neisseria meningitidis serogroup B (strain ATCC BAA-335 / MC58)

Class: Cofactor biosynthesis

Sub-pathway: 2-hydroxy-3-oxobutyl phosphate from D-ribulose 5-phosphate
Step 1 of 1: 3,4-dihydroxy-2-butanone 4-phosphate synthase, gene ribB (NMB1256), UniProt Q9JZ77, EC 4.1.99.12
  D-ribulose 5-phosphate = (2S)-2-hydroxy-3-oxobutyl phosphate + formate + H(+) [RHEA:18457]
  Cofactors: Mg(2+), Mn(2+)

Sub-pathway: 5-amino-6-(D-ribitylamino)uracil from GTP
Step 1 of 4: GTP cyclohydrolase-2, gene ribA (NMB1254), UniProt Q9JZ78, EC 3.5.4.25
  GTP + 4 H2O = 2,5-diamino-6-hydroxy-4-(5-phosphoribosylamino)-pyrimidine + formate + 2 phosphate + 3 H(+) [RHEA:23704]
  Cofactors: Zn(2+)
  Evidence for the pathway: by sequence model

Sub-pathway: riboflavin from 2-hydroxy-3-oxobutyl phosphate and 5-amino-6-(D-ribitylamino)uracil
Step 1 of 2: 6,7-dimethyl-8-ribityllumazine synthase, gene ribH (NMB0684), UniProt P66037, EC 2.5.1.78
  (2S)-2-hydroxy-3-oxobutyl phosphate + 5-amino-6-(D-ribitylamino)uracil = 6,7-dimethyl-8-(1-D-ribityl)lumazine + phosphate + 2 H2O + H(+) [RHEA:26152]
  Function: Catalyzes the formation of 6,7-dimethyl-8-ribityllumazine by condensation of 5-amino-6-(D-ribitylamino)uracil with 3,4-dihydroxy-2-butanone 4-phosphate. This is the penultimate step in the biosynthesis of riboflavin.
  Evidence for the pathway: by sequence model
